notoginsenoside R1
Mus musculus, Comparative Toxicogenomics Database, MeSH C072936

Notoginsenoside R1 results in increased expression of mRNA:
- Abcb1a, Cyp3a11, Ugt1a1 (PMID 25472953)
- Mcl1 (PMID 38316350)

Notoginsenoside R1 results in increased expression of:
- Chat, Ide, Pparg (PMID 25714973)

Notoginsenoside R1 results in increased phosphorylation of protein:
- Akt1 (PMID 33689844)
- Jak1 (PMID 38316350)

Notoginsenoside R1 results in increased expression of protein:
- Esr1 (PMID 23170834)
- Mcl1 (PMID 38316350)

Notoginsenoside R1 results in decreased expression of protein:
- Itgb2, Sele (PMID 18176958)

Notoginsenoside R1 affects the localization of protein:
- Nfe2l2 (PMID 25422538)
- Sqstm1 (PMID 33689844)

Notoginsenoside R1 results in increased activity of promoter:
- Mcl1 (PMID 38316350)

Notoginsenoside R1 results in increased activity of protein:
- Nr1i2 (PMID 25472953)

Interactions in context:
- 2-(4-morpholinyl)-8-phenyl-4H-1-benzopyran-4-one inhibits the reaction [notoginsenoside R1 inhibits the reaction [triethylene glycol dimethacrylate results in decreased phosphorylation of AKT1 protein]] (PMID 33689844)
- 2-(4-morpholinyl)-8-phenyl-4H-1-benzopyran-4-one inhibits the reaction [notoginsenoside R1 results in increased phosphorylation of AKT1 protein] (PMID 33689844)
- notoginsenoside R1 inhibits the reaction [triethylene glycol dimethacrylate results in decreased phosphorylation of AKT1 protein] (PMID 33689844)
- notoginsenoside R1 inhibits the reaction [APOE gene mutant form results in decreased abundance of Glutathione] (PMID 24933211)
- notoginsenoside R1 inhibits the reaction [APOE gene mutant form results in decreased expression of MIR20A mRNA] (PMID 24933211)
- notoginsenoside R1 inhibits the reaction [APOE gene mutant form results in increased abundance of Cholesterol] (PMID 24933211)
- notoginsenoside R1 inhibits the reaction [APOE gene mutant form results in increased abundance of Triglycerides] (PMID 24933211)
- notoginsenoside R1 inhibits the reaction [APOE gene mutant form results in increased expression of IFNG protein] (PMID 24933211)
- notoginsenoside R1 inhibits the reaction [APOE gene mutant form results in increased expression of IL2 protein] (PMID 24933211)
- notoginsenoside R1 inhibits the reaction [APOE gene mutant form results in increased expression of IL6 protein] (PMID 24933211)
- notoginsenoside R1 inhibits the reaction [APOE gene mutant form results in increased expression of MIR126A mRNA] (PMID 24933211)
- notoginsenoside R1 inhibits the reaction [APOE gene mutant form results in increased expression of MIR21A mRNA] (PMID 24933211)
- notoginsenoside R1 inhibits the reaction [APOE gene mutant form results in increased expression of TNF protein] (PMID 24933211)
- notoginsenoside R1 inhibits the reaction [[APP gene mutant form co-treated with PSEN1 gene mutant form] results in increased expression of APP protein modified form] (PMID 25714973, 25714973)
- 2-(4-morpholinyl)-8-phenyl-4H-1-benzopyran-4-one inhibits the reaction [notoginsenoside R1 inhibits the reaction [triethylene glycol dimethacrylate results in increased expression of BAX protein]] (PMID 33689844)
- 3-(2,4-dichloro-5-methoxyphenyl)-2-sulfanyl-4(3H)-quinazolinone inhibits the reaction [notoginsenoside R1 inhibits the reaction [triethylene glycol dimethacrylate results in increased expression of BAX protein]] (PMID 33689844)
- Cyclosporine inhibits the reaction [notoginsenoside R1 inhibits the reaction [triethylene glycol dimethacrylate results in increased expression of BAX protein]] (PMID 33689844)
- notoginsenoside R1 inhibits the reaction [Excitatory Amino Acid Agonists results in increased expression of BAX protein] (PMID 19224577)
- notoginsenoside R1 inhibits the reaction [triethylene glycol dimethacrylate results in increased expression of BAX protein] (PMID 33689844)
- notoginsenoside R1 inhibits the reaction [Excitatory Amino Acid Agonists results in decreased expression of BCL2 protein] (PMID 19224577)
- notoginsenoside R1 inhibits the reaction [Lipopolysaccharides results in decreased expression of BCL2 protein] (PMID 23170834)
- notoginsenoside R1 inhibits the reaction [Lipopolysaccharides results in increased expression of BID protein modified form] (PMID 23170834)
- 2-(4-morpholinyl)-8-phenyl-4H-1-benzopyran-4-one inhibits the reaction [notoginsenoside R1 inhibits the reaction [triethylene glycol dimethacrylate results in increased cleavage of CASP3 protein]] (PMID 33689844)
- 3-(2,4-dichloro-5-methoxyphenyl)-2-sulfanyl-4(3H)-quinazolinone inhibits the reaction [notoginsenoside R1 inhibits the reaction [triethylene glycol dimethacrylate results in increased cleavage of CASP3 protein]] (PMID 33689844)
- Cyclosporine inhibits the reaction [notoginsenoside R1 inhibits the reaction [triethylene glycol dimethacrylate results in increased cleavage of CASP3 protein]] (PMID 33689844)
- MCL1 protein promotes the reaction [notoginsenoside R1 inhibits the reaction [Bupivacaine results in increased cleavage of CASP3 protein]] (PMID 38316350)
- notoginsenoside R1 inhibits the reaction [Bupivacaine results in increased cleavage of CASP3 protein] (PMID 38316350)
- notoginsenoside R1 inhibits the reaction [Lipopolysaccharides results in increased activity of CASP3 protein] (PMID 23170834)
- notoginsenoside R1 inhibits the reaction [Lipopolysaccharides results in increased expression of CASP3 protein modified form] (PMID 23170834)
- notoginsenoside R1 inhibits the reaction [triethylene glycol dimethacrylate results in increased cleavage of CASP3 protein] (PMID 33689844)
- notoginsenoside R1 inhibits the reaction [Lipopolysaccharides results in increased activity of CASP8 protein] (PMID 23170834)
- MCL1 protein promotes the reaction [notoginsenoside R1 inhibits the reaction [Bupivacaine results in increased cleavage of CASP9 protein]] (PMID 38316350)
- notoginsenoside R1 inhibits the reaction [Bupivacaine results in increased cleavage of CASP9 protein] (PMID 38316350)
- notoginsenoside R1 inhibits the reaction [Lipopolysaccharides results in increased activity of CASP9 protein] (PMID 23170834)
- notoginsenoside R1 inhibits the reaction [Lipopolysaccharides results in increased expression of CCL2 mRNA] (PMID 25472953)
- notoginsenoside R1 inhibits the reaction [Lipopolysaccharides results in increased expression of CCL2 protein] (PMID 23170834)
- notoginsenoside R1 inhibits the reaction [Dextran Sulfate results in increased expression of CHUK protein modified form] (PMID 25472953)
- [1,3-bis(4-hydroxyphenyl)-4-methyl-5-(4-(2-piperidinylethoxy)phenol)-1H-pyrazole results in decreased activity of ESR1 protein] which results in decreased susceptibility to notoginsenoside R1 (PMID 23170834)
- Fulvestrant inhibits the reaction [[notoginsenoside R1 co-treated with Lipopolysaccharides] results in increased expression of ESR1 protein] (PMID 23170834)
- [notoginsenoside R1 co-treated with Lipopolysaccharides] results in increased expression of ESR1 protein (PMID 23170834)
- notoginsenoside R1 inhibits the reaction [Lipopolysaccharides results in increased expression of FAS mRNA] (PMID 23170834)
- Fulvestrant inhibits the reaction [notoginsenoside R1 inhibits the reaction [Lipopolysaccharides results in decreased expression of GSK3B protein modified form]] (PMID 23170834)
- notoginsenoside R1 inhibits the reaction [Lipopolysaccharides results in decreased expression of GSK3B protein modified form] (PMID 23170834)
- Wortmannin inhibits the reaction [notoginsenoside R1 inhibits the reaction [Lipopolysaccharides results in decreased expression of GSK3B protein modified form]] (PMID 23170834)
- [astragaloside A co-treated with ginsenoside Rg1 co-treated with ginsenoside Rb1 co-treated with notoginsenoside R1] results in increased expression of HMOX1 mRNA (PMID 25422538)
- [astragaloside A co-treated with ginsenoside Rg1 co-treated with ginsenoside Rb1 co-treated with notoginsenoside R1] results in increased expression of HMOX1 protein (PMID 25422538)
- notoginsenoside R1 inhibits the reaction [Dextran Sulfate results in increased expression of ICAM1 mRNA] (PMID 25472953)
- notoginsenoside R1 inhibits the reaction [Lipopolysaccharides results in increased expression of ICAM1 mRNA] (PMID 25472953)
- notoginsenoside R1 inhibits the reaction [Lipopolysaccharides results in increased expression of ICAM1 protein] (PMID 23170834)
- 2-chloro-5-nitrobenzanilide inhibits the reaction [notoginsenoside R1 results in increased expression of IDE] (PMID 25714973)
- notoginsenoside R1 inhibits the reaction [Dextran Sulfate results in increased expression of IFNG mRNA] (PMID 25472953)
- notoginsenoside R1 inhibits the reaction [Lipopolysaccharides results in increased expression of IFNG mRNA] (PMID 25472953)
- notoginsenoside R1 inhibits the reaction [Lipopolysaccharides results in increased expression of IFNG protein] (PMID 23170834)
- notoginsenoside R1 inhibits the reaction [Dextran Sulfate results in increased expression of IKBKB protein modified form] (PMID 25472953)
- notoginsenoside R1 promotes the reaction [Lipopolysaccharides results in increased expression of IL10 protein] (PMID 23170834)
- notoginsenoside R1 inhibits the reaction [Lipopolysaccharides results in increased expression of IL15 mRNA] (PMID 25472953)
- notoginsenoside R1 inhibits the reaction [Dextran Sulfate results in increased expression of IL1A mRNA] (PMID 25472953)
- notoginsenoside R1 inhibits the reaction [Dextran Sulfate results in increased expression of IL1B mRNA] (PMID 25472953)
- notoginsenoside R1 inhibits the reaction [Lipopolysaccharides results in increased expression of IL1B mRNA] (PMID 23170834)
- notoginsenoside R1 inhibits the reaction [Lipopolysaccharides results in increased expression of IL1B protein] (PMID 23170834)
- notoginsenoside R1 inhibits the reaction [Dextran Sulfate results in increased expression of IL2 mRNA] (PMID 25472953)
- notoginsenoside R1 inhibits the reaction [Dextran Sulfate results in increased expression of IL6 mRNA] (PMID 25472953)
- notoginsenoside R1 inhibits the reaction [Dextran Sulfate results in increased expression of IL6 protein] (PMID 25472953)
- notoginsenoside R1 inhibits the reaction [Lipopolysaccharides results in increased expression of IL6 mRNA] (PMID 23170834)
- notoginsenoside R1 inhibits the reaction [Lipopolysaccharides results in increased expression of IL6 protein] (PMID 23170834)
- notoginsenoside R1 inhibits the reaction [Trinitrobenzenesulfonic Acid results in increased expression of IL6 protein] (PMID 25472953)
- notoginsenoside R1 inhibits the reaction [Glucose results in decreased expression of ITGA3 mRNA] (PMID 25503068)
- notoginsenoside R1 inhibits the reaction [Glucose results in decreased expression of ITGA3 protein] (PMID 25503068)
- notoginsenoside R1 inhibits the reaction [Streptozocin results in decreased expression of ITGA3 mRNA] (PMID 25503068)
- notoginsenoside R1 inhibits the reaction [Streptozocin results in decreased expression of ITGA3 protein] (PMID 25503068)
- notoginsenoside R1 inhibits the reaction [Glucose results in decreased expression of ITGB1 mRNA] (PMID 25503068)
- notoginsenoside R1 inhibits the reaction [Glucose results in decreased expression of ITGB1 protein] (PMID 25503068)
- notoginsenoside R1 inhibits the reaction [Streptozocin results in decreased expression of ITGB1 mRNA] (PMID 25503068)
- notoginsenoside R1 inhibits the reaction [Streptozocin results in decreased expression of ITGB1 protein] (PMID 25503068)
- [notoginsenoside R1 results in increased phosphorylation of JAK1 protein] which results in increased phosphorylation of STAT3 protein (PMID 38316350)
- notoginsenoside R1 inhibits the reaction [Bupivacaine results in increased secretion of LDHA protein] (PMID 38316350)
- cryptotanshinone inhibits the reaction [notoginsenoside R1 results in increased expression of MCL1 protein] (PMID 38316350)
- [notoginsenoside R1 results in increased phosphorylation of STAT3 protein] which results in increased expression of MCL1 mRNA (PMID 38316350)
- notoginsenoside R1 inhibits the reaction [Dextran Sulfate results in increased activity of MPO protein] (PMID 25472953)
- notoginsenoside R1 inhibits the reaction [Trinitrobenzenesulfonic Acid results in increased activity of MPO protein] (PMID 25472953)
- 2-(4-morpholinyl)-8-phenyl-4H-1-benzopyran-4-one inhibits the reaction [notoginsenoside R1 inhibits the reaction [triethylene glycol dimethacrylate results in decreased expression of and affects the localization of NFE2L2 protein]] (PMID 33689844)
- 2-(4-morpholinyl)-8-phenyl-4H-1-benzopyran-4-one inhibits the reaction [notoginsenoside R1 results in increased expression of and affects the localization of NFE2L2 protein] (PMID 33689844)
- [astragaloside A co-treated with ginsenoside Rg1 co-treated with ginsenoside Rb1 co-treated with notoginsenoside R1] affects the localization of NFE2L2 protein (PMID 25422538)
- notoginsenoside R1 inhibits the reaction [triethylene glycol dimethacrylate results in decreased expression of and affects the localization of NFE2L2 protein] (PMID 33689844)
- notoginsenoside R1 results in increased expression of and affects the localization of NFE2L2 protein (PMID 33689844)
- Fulvestrant inhibits the reaction [notoginsenoside R1 inhibits the reaction [Lipopolysaccharides results in decreased expression of NFKBIA protein]] (PMID 23170834)
- notoginsenoside R1 inhibits the reaction [Dextran Sulfate results in increased phosphorylation of NFKBIA protein] (PMID 25472953)
- notoginsenoside R1 inhibits the reaction [Lipopolysaccharides results in decreased expression of NFKBIA protein] (PMID 23170834)
- Wortmannin inhibits the reaction [notoginsenoside R1 inhibits the reaction [Lipopolysaccharides results in decreased expression of NFKBIA protein]] (PMID 23170834)
- notoginsenoside R1 inhibits the reaction [Dextran Sulfate results in increased expression of NOS2 mRNA] (PMID 25472953)
- notoginsenoside R1 inhibits the reaction [Lipopolysaccharides results in increased expression of NOS2 mRNA] (PMID 25472953)
- notoginsenoside R1 inhibits the reaction [Lipopolysaccharides results in increased expression of NOS2 protein] (PMID 23170834)
- notoginsenoside R1 inhibits the reaction [Lipopolysaccharides results in decreased expression of NOS3 protein] (PMID 23170834)
- notoginsenoside R1 inhibits the reaction [Lipopolysaccharides results in increased expression of PARP1 protein modified form] (PMID 23170834)
- 2-chloro-5-nitrobenzanilide inhibits the reaction [notoginsenoside R1 results in increased expression of PPARG] (PMID 25714973)
- notoginsenoside R1 inhibits the reaction [Dextran Sulfate results in increased expression of PTGS2 mRNA] (PMID 25472953)
- notoginsenoside R1 inhibits the reaction [Lipopolysaccharides results in increased expression of PTGS2 mRNA] (PMID 25472953)
- notoginsenoside R1 inhibits the reaction [Dextran Sulfate results in increased expression of RELA protein modified form] (PMID 25472953)
- notoginsenoside R1 inhibits the reaction [Lipopolysaccharides results in increased expression of RELA protein modified form] (PMID 23170834)
- notoginsenoside R1 inhibits the reaction [Lipopolysaccharides results in increased expression of SERPINE1 protein] (PMID 9102164)
- 2-(4-morpholinyl)-8-phenyl-4H-1-benzopyran-4-one inhibits the reaction [notoginsenoside R1 affects the localization of SQSTM1 protein] (PMID 33689844)
- 2-(4-morpholinyl)-8-phenyl-4H-1-benzopyran-4-one inhibits the reaction [notoginsenoside R1 inhibits the reaction [triethylene glycol dimethacrylate affects the localization of SQSTM1 protein]] (PMID 33689844)
- notoginsenoside R1 inhibits the reaction [triethylene glycol dimethacrylate affects the localization of SQSTM1 protein] (PMID 33689844)
- notoginsenoside R1 results in increased phosphorylation of and results in increased localization of STAT3 protein (PMID 38316350)
- notoginsenoside R1 inhibits the reaction [Dextran Sulfate results in increased expression of TNF mRNA] (PMID 25472953)
- notoginsenoside R1 inhibits the reaction [Dextran Sulfate results in increased expression of TNF protein] (PMID 25472953)
- notoginsenoside R1 inhibits the reaction [Lipopolysaccharides results in increased expression of TNF mRNA] (PMID 23170834, 25472953)
- notoginsenoside R1 inhibits the reaction [Lipopolysaccharides results in increased expression of TNF protein] (PMID 23170834)
- notoginsenoside R1 inhibits the reaction [Trinitrobenzenesulfonic Acid results in increased expression of TNF protein] (PMID 25472953)
- notoginsenoside R1 inhibits the reaction [Lipopolysaccharides results in increased expression of TNFRSF1A mRNA] (PMID 23170834)
- notoginsenoside R1 inhibits the reaction [Lipopolysaccharides results in increased expression of TRP53 mRNA] (PMID 23170834)
- notoginsenoside R1 inhibits the reaction [Lipopolysaccharides results in increased expression of TRP53 protein] (PMID 23170834)
- notoginsenoside R1 inhibits the reaction [Lipopolysaccharides results in increased expression of VCAM1 protein] (PMID 23170834)

Effects on cell and tissue processes:
- Fulvestrant inhibits the reaction [notoginsenoside R1 inhibits the reaction [Lipopolysaccharides results in decreased activation of protein kinase B activity]], in Myocardium (PMID 23170834)
- notoginsenoside R1 inhibits the reaction [Lipopolysaccharides results in decreased activation of protein kinase B activity], in Myocardium (PMID 23170834)
- Wortmannin inhibits the reaction [notoginsenoside R1 inhibits the reaction [Lipopolysaccharides results in decreased activation of protein kinase B activity]], in Myocardium (PMID 23170834)
- 2-(4-morpholinyl)-8-phenyl-4H-1-benzopyran-4-one inhibits the reaction [notoginsenoside R1 inhibits the reaction [triethylene glycol dimethacrylate results in increased apoptotic process]], in Dental Papilla, Cell Line (PMID 33689844)
- 3-(2,4-dichloro-5-methoxyphenyl)-2-sulfanyl-4(3H)-quinazolinone inhibits the reaction [notoginsenoside R1 inhibits the reaction [triethylene glycol dimethacrylate results in increased apoptotic process]], in Dental Papilla, Cell Line (PMID 33689844)
- Cyclosporine inhibits the reaction [notoginsenoside R1 inhibits the reaction [triethylene glycol dimethacrylate results in increased apoptotic process]], in Dental Papilla, Cell Line (PMID 33689844)
- notoginsenoside R1 inhibits the reaction [triethylene glycol dimethacrylate results in increased apoptotic process], in Dental Papilla, Cell Line (PMID 33689844)
- 2-(4-morpholinyl)-8-phenyl-4H-1-benzopyran-4-one inhibits the reaction [notoginsenoside R1 inhibits the reaction [[triethylene glycol dimethacrylate affects ATP metabolic process] which results in decreased abundance of Adenosine Triphosphate]], in Dental Papilla, Cell Line (PMID 33689844)
- 3-(2,4-dichloro-5-methoxyphenyl)-2-sulfanyl-4(3H)-quinazolinone inhibits the reaction [notoginsenoside R1 inhibits the reaction [[triethylene glycol dimethacrylate affects ATP metabolic process] which results in decreased abundance of Adenosine Triphosphate]], in Dental Papilla, Cell Line (PMID 33689844)
- Cyclosporine inhibits the reaction [notoginsenoside R1 inhibits the reaction [[triethylene glycol dimethacrylate affects ATP metabolic process] which results in decreased abundance of Adenosine Triphosphate]], in Dental Papilla, Cell Line (PMID 33689844)
- notoginsenoside R1 inhibits the reaction [[triethylene glycol dimethacrylate affects ATP metabolic process] which results in decreased abundance of Adenosine Triphosphate], in Dental Papilla, Cell Line (PMID 33689844)
- 2-(4-morpholinyl)-8-phenyl-4H-1-benzopyran-4-one inhibits the reaction [notoginsenoside R1 inhibits the reaction [triethylene glycol dimethacrylate results in decreased cellular metabolic process]], in Dental Papilla, Cell Line (PMID 33689844)
- 3-(2,4-dichloro-5-methoxyphenyl)-2-sulfanyl-4(3H)-quinazolinone inhibits the reaction [notoginsenoside R1 inhibits the reaction [triethylene glycol dimethacrylate results in decreased cellular metabolic process]], in Dental Papilla, Cell Line (PMID 33689844)
- Cyclosporine inhibits the reaction [notoginsenoside R1 inhibits the reaction [triethylene glycol dimethacrylate results in decreased cellular metabolic process]], in Dental Papilla, Cell Line (PMID 33689844)
- notoginsenoside R1 inhibits the reaction [triethylene glycol dimethacrylate results in decreased cellular metabolic process], in Dental Papilla, Cell Line (PMID 33689844)
- [astragaloside A co-treated with ginsenoside Rg1 co-treated with ginsenoside Rb1 co-treated with notoginsenoside R1] affects glutathione metabolic process, in Brain (PMID 25422538)
- [[astragaloside A co-treated with ginsenoside Rg1 co-treated with ginsenoside Rb1 co-treated with notoginsenoside R1] affects glutathione metabolic process] which results in increased abundance of Glutathione, in Brain (PMID 25422538)
- [astragaloside A co-treated with ginsenoside Rg1 co-treated with ginsenoside Rb1 co-treated with notoginsenoside R1] results in decreased lipid oxidation, in Brain (PMID 25422538)
- 2-(4-morpholinyl)-8-phenyl-4H-1-benzopyran-4-one inhibits the reaction [notoginsenoside R1 inhibits the reaction [triethylene glycol dimethacrylate results in increased mitochondrial depolarization]], in Dental Papilla, Cell Line, Mitochondria (PMID 33689844)
- 3-(2,4-dichloro-5-methoxyphenyl)-2-sulfanyl-4(3H)-quinazolinone inhibits the reaction [notoginsenoside R1 inhibits the reaction [triethylene glycol dimethacrylate results in increased mitochondrial depolarization]], in Dental Papilla, Cell Line, Mitochondria (PMID 33689844)
- notoginsenoside R1 inhibits the reaction [triethylene glycol dimethacrylate results in increased mitochondrial depolarization], in Dental Papilla, Cell Line, Mitochondria (PMID 33689844)
- 2-(4-morpholinyl)-8-phenyl-4H-1-benzopyran-4-one inhibits the reaction [[notoginsenoside R1 co-treated with triethylene glycol dimethacrylate] results in increased mitophagy], in Dental Papilla, Cell Line, Mitochondria (PMID 33689844)
- 2-(4-morpholinyl)-8-phenyl-4H-1-benzopyran-4-one inhibits the reaction [notoginsenoside R1 results in increased mitophagy], in Dental Papilla, Cell Line, Mitochondria (PMID 33689844)
- [notoginsenoside R1 co-treated with triethylene glycol dimethacrylate] results in increased mitophagy, in Dental Papilla, Cell Line, Mitochondria (PMID 33689844)
- notoginsenoside R1 results in increased mitophagy, in Dental Papilla, Cell Line, Mitochondria (PMID 33689844)
- 2-(4-morpholinyl)-8-phenyl-4H-1-benzopyran-4-one inhibits the reaction [[notoginsenoside R1 co-treated with triethylene glycol dimethacrylate] results in increased mitophagy by induced vacuole formation], in Dental Papilla, Cell Line, Mitochondria, Vacuoles (PMID 33689844)
- 3-(2,4-dichloro-5-methoxyphenyl)-2-sulfanyl-4(3H)-quinazolinone inhibits the reaction [[notoginsenoside R1 co-treated with triethylene glycol dimethacrylate] results in increased mitophagy by induced vacuole formation], in Dental Papilla, Cell Line, Mitochondria, Vacuoles (PMID 33689844)
- Cyclosporine inhibits the reaction [[notoginsenoside R1 co-treated with triethylene glycol dimethacrylate] results in increased mitophagy by induced vacuole formation], in Dental Papilla, Cell Line, Mitochondria, Vacuoles (PMID 33689844)
- [notoginsenoside R1 co-treated with triethylene glycol dimethacrylate] results in increased mitophagy by induced vacuole formation, in Dental Papilla, Cell Line, Mitochondria, Vacuoles (PMID 33689844)
- notoginsenoside R1 results in increased mitophagy by induced vacuole formation, in Dental Papilla, Cell Line, Mitochondria, Vacuoles (PMID 33689844)
- notoginsenoside R1 results in increased negative regulation of voltage-gated potassium channel activity, in CA1 Region, Hippocampal, Pyramidal Cells (PMID 25213453)
- notoginsenoside R1 inhibits the reaction [Bupivacaine results in increased positive regulation of apoptotic process], in Brain, Hippocampus, Neurons, Cell Line (PMID 38316350)
- notoginsenoside R1 inhibits the reaction [Lipopolysaccharides results in increased positive regulation of apoptotic process], in Myocytes, Cardiac (PMID 23170834)
- notoginsenoside R1 results in increased positive regulation of blood circulation, in Liver, Microvessels (PMID 18176958)
- notoginsenoside R1 inhibits the reaction [Glucose results in decreased positive regulation of cell adhesion mediated by integrin], in Podocytes, Cell Line, Transformed (PMID 25503068)
- MCL1 protein promotes the reaction [notoginsenoside R1 inhibits the reaction [Bupivacaine results in increased positive regulation of cell death]], in Brain, Hippocampus, Neurons, Cell Line (PMID 38316350)
- notoginsenoside R1 inhibits the reaction [Bupivacaine results in increased positive regulation of cell death], in Brain, Hippocampus, Neurons, Cell Line (PMID 38316350)
- notoginsenoside R1 inhibits the reaction [Glucose results in decreased positive regulation of cell-matrix adhesion], in Podocytes, Cell Line, Transformed (PMID 25503068)
- notoginsenoside R1 promotes the reaction [[Ovalbumin co-treated with Lipopolysaccharides] results in increased positive regulation of cell population proliferation], in Spleen, Leukocytes (PMID 17193304)
- notoginsenoside R1 promotes the reaction [Ovalbumin results in increased positive regulation of cell population proliferation], in Spleen, Leukocytes (PMID 17193304)
- notoginsenoside R1 inhibits the reaction [Excitatory Amino Acid Agonists results in increased positive regulation of cytosolic calcium ion concentration], in Cerebral Cortex, Neurons, Cells, Cultured (PMID 19224577)
- notoginsenoside R1 promotes the reaction [Ovalbumin results in increased positive regulation of humoral immune response mediated by circulating immunoglobulin], in Spleen, Leukocytes (PMID 17193304)
- notoginsenoside R1 results in decreased positive regulation of leukocyte tethering or rolling, in Liver, Microvessels (PMID 18176958)
- notoginsenoside R1 inhibits the reaction [Excitatory Amino Acid Agonists results in decreased positive regulation of mitochondrial membrane potential], in Cerebral Cortex, Neurons, Cells, Cultured (PMID 19224577)
- notoginsenoside R1 inhibits the reaction [Lipopolysaccharides results in increased positive regulation of monocyte extravasation], in Myocardium (PMID 23170834)
- notoginsenoside R1 results in increased positive regulation of neuronal action potential, in CA1 Region, Hippocampal, Pyramidal Cells (PMID 25213453)
- notoginsenoside R1 inhibits the reaction [Excitatory Amino Acid Agonists results in increased positive regulation of neuron death], in Cerebral Cortex, Neurons, Cells, Cultured (PMID 19224577)
- notoginsenoside R1 inhibits the reaction [Lipopolysaccharides results in increased positive regulation of neutrophil extravasation], in Myocardium (PMID 23170834)
- [astragaloside A co-treated with ginsenoside Rg1 co-treated with ginsenoside Rb1 co-treated with notoginsenoside R1] results in decreased positive regulation of nitric oxide biosynthetic process, in Brain (PMID 25422538)
- [astragaloside A co-treated with ginsenoside Rg1 co-treated with ginsenoside Rb1 co-treated with notoginsenoside R1] results in decreased positive regulation of oxidative stress-induced neuron death, in Brain (PMID 25422538)
- notoginsenoside R1 results in decreased positive regulation of oxidative stress-induced neuron death, in Brain (PMID 25422538)
- notoginsenoside R1 inhibits the reaction [APOE gene mutant form results in increased positive regulation of reactive oxygen species biosynthetic process], in Aorta (PMID 24933211)
- notoginsenoside R1 inhibits the reaction [Excitatory Amino Acid Agonists results in increased positive regulation of reactive oxygen species biosynthetic process], in Cerebral Cortex, Neurons, Cells, Cultured (PMID 19224577)
- [astragaloside A co-treated with ginsenoside Rg1 co-treated with ginsenoside Rb1 co-treated with notoginsenoside R1] results in increased positive regulation of superoxide dismutase activity, in Brain (PMID 25422538)
- notoginsenoside R1 inhibits the reaction [APOE gene mutant form results in decreased positive regulation of superoxide dismutase activity], in Serum (PMID 24933211)
- 2-(4-morpholinyl)-8-phenyl-4H-1-benzopyran-4-one inhibits the reaction [notoginsenoside R1 inhibits the reaction [[triethylene glycol dimethacrylate affects reactive oxygen species metabolic process] which results in increased abundance of Reactive Oxygen Species]], in Dental Papilla, Cell Line, Mitochondria (PMID 33689844)
- 3-(2,4-dichloro-5-methoxyphenyl)-2-sulfanyl-4(3H)-quinazolinone inhibits the reaction [notoginsenoside R1 inhibits the reaction [[triethylene glycol dimethacrylate affects reactive oxygen species metabolic process] which results in increased abundance of Reactive Oxygen Species]], in Dental Papilla, Cell Line, Mitochondria (PMID 33689844)
- Cyclosporine inhibits the reaction [notoginsenoside R1 inhibits the reaction [[triethylene glycol dimethacrylate affects reactive oxygen species metabolic process] which results in increased abundance of Reactive Oxygen Species]], in Dental Papilla, Cell Line, Mitochondria (PMID 33689844)
- notoginsenoside R1 inhibits the reaction [[triethylene glycol dimethacrylate affects reactive oxygen species metabolic process] which results in increased abundance of Reactive Oxygen Species], in Dental Papilla, Cell Line, Mitochondria (PMID 33689844)
